iUTI89_1310: Purine and Pyrimidine Biosynthesis
Organism: Escherichia coli UTI89
26 reactions and 22 genes.

1. Phosphoribosylaminoimidazole carboxylase (mutase rxn) (AIRC3), EC 5.4.99.18
   5-amino-1-(5-phospho-D-ribosyl)imidazole-4-carboxylate <-> 5-phosphoribosyl-5-carboxyaminoimidazole  (cytosol)
   Genes: purE [UTI89_C0551]

2. Aspartate carbamoyltransferase (ASPCT), EC 2.1.3.2
   L-Aspartate + Carbamoyl phosphate -> N-Carbamoyl-L-aspartate + H+ + Phosphate  (cytosol)
   Genes: (pyrI [UTI89_C4850] and pyrB [UTI89_C4851]) or pyrB [UTI89_C4851]

3. Dihydroorotase (DHORTS), EC 3.5.2.3
   (S)-Dihydroorotate + H2O <-> N-Carbamoyl-L-aspartate + H+  (cytosol)
   Genes: pyrC [UTI89_C1187]

4. Dihydoorotic acid dehydrogenase (quinone8) (DHORD2)
   (S)-Dihydroorotate + Ubiquinone-8 -> Orotate + Ubiquinol-8  (cytosol)
   Genes: pyrD [UTI89_C1010]

5. Orotate phosphoribosyltransferase (ORPT), EC 2.4.2.10
   Orotidine 5'-phosphate + Diphosphate <-> Orotate + 5-Phospho-alpha-D-ribose 1-diphosphate  (cytosol)
   Genes: pyrE [UTI89_C4186]

6. Glutamine phosphoribosyldiphosphate amidotransferase (GLUPRT), EC 2.4.2.14
   L-Glutamine + H2O + 5-Phospho-alpha-D-ribose 1-diphosphate -> L-Glutamate + Diphosphate + 5-Phospho-beta-D-ribosylamine  (cytosol)
   Genes: purF [UTI89_C2596]

7. Phosphoribosylglycinamide synthase (PRAGSr), EC 6.3.4.13
   ATP + Glycine + 5-Phospho-beta-D-ribosylamine <-> ADP + N1-(5-Phospho-D-ribosyl)glycinamide + H+ + Phosphate  (cytosol)
   Genes: purD [UTI89_C3815]

8. Phosphoribosylglycinamide formyltransferase (GARFT), EC 2.1.2.2
   10-Formyltetrahydrofolate + N1-(5-Phospho-D-ribosyl)glycinamide <-> N2-Formyl-N1-(5-phospho-D-ribosyl)glycinamide + H+ + 5,6,7,8-Tetrahydrofolate  (cytosol)
   Genes: purN [UTI89_C2816]

9. Phosphoribosylformylglycinamidine synthase (PRFGS), EC 6.3.5.3
   ATP + N2-Formyl-N1-(5-phospho-D-ribosyl)glycinamide + L-Glutamine + H2O -> ADP + 2-(Formamido)-N1-(5-phospho-D-ribosyl)acetamidine + L-Glutamate + H+ + Phosphate  (cytosol)
   Genes: purL [UTI89_C2877]

10. Phosphoribosylaminoimidazole synthase (PRAIS), EC 6.3.3.1
   ATP + 2-(Formamido)-N1-(5-phospho-D-ribosyl)acetamidine -> ADP + 5-amino-1-(5-phospho-D-ribosyl)imidazole + 2 H+ + Phosphate  (cytosol)
   Genes: purM [UTI89_C2815]

11. Phosphoribosylaminoimidazole carboxylase (AIRC2), EC 6.3.4.18
   5-amino-1-(5-phospho-D-ribosyl)imidazole + ATP + Bicarbonate -> 5-phosphoribosyl-5-carboxyaminoimidazole + ADP + H+ + Phosphate  (cytosol)
   Genes: purK [UTI89_C0550]

12. Phosphoribosylaminoimidazolecarboxamide formyltransferase (AICART), EC 2.1.2.3
   10-Formyltetrahydrofolate + 5-Amino-1-(5-Phospho-D-ribosyl)imidazole-4-carboxamide <-> 5-Formamido-1-(5-phospho-D-ribosyl)imidazole-4-carboxamide + 5,6,7,8-Tetrahydrofolate  (cytosol)
   Genes: purH [UTI89_C3814]

13. IMP cyclohydrolase (IMPC), EC 2.1.2.3, 3.5.4.10
   H2O + IMP <-> 5-Formamido-1-(5-phospho-D-ribosyl)imidazole-4-carboxamide  (cytosol)
   Genes: purH [UTI89_C3814]

14. GAR transformylase-T (GART), EC 2.1.2.-
   ATP + Formate + N1-(5-Phospho-D-ribosyl)glycinamide -> ADP + N2-Formyl-N1-(5-phospho-D-ribosyl)glycinamide + H+ + Phosphate  (cytosol)
   Genes: purT [UTI89_C2052]

15. Dihydroorotic acid (menaquinone-8) (DHORD5)
   (S)-Dihydroorotate + Menaquinone 8 -> Menaquinol 8 + Orotate  (cytosol)
   Genes: pyrD [UTI89_C1010]

16. CTP synthase (glutamine) (CTPS2), EC 6.3.4.2
   ATP + L-Glutamine + H2O + UTP -> ADP + CTP + L-Glutamate + 2 H+ + Phosphate  (cytosol)
   Genes: pyrG [UTI89_C3149]

17. Orotidine-5'-phosphate decarboxylase (OMPDC), EC 4.1.1.23
   H+ + Orotidine 5'-phosphate -> CO2 + UMP  (cytosol)
   Genes: pyrF [UTI89_C1552]

18. Phosphoribosylaminoimidazolesuccinocarboxamide synthase (PRASCSi_copy1), EC 6.3.2.6
   5-amino-1-(5-phospho-D-ribosyl)imidazole-4-carboxylate + L-Aspartate + ATP -> (S)-2-[5-Amino-1-(5-phospho-D-ribosyl)imidazole-4-carboxamido]succinate + ADP + H+ + Phosphate  (cytosol)
   Genes: purC [UTI89_C2803]

19. Adenylosuccinate lyase (ADSL2r), EC 4.3.2.2
   (S)-2-[5-Amino-1-(5-phospho-D-ribosyl)imidazole-4-carboxamido]succinate <-> 5-Amino-1-(5-Phospho-D-ribosyl)imidazole-4-carboxamide + Fumarate  (cytosol)
   Genes: purB [UTI89_C1260]

20. Adenylsuccinate lyase (ADSL1r), EC 4.3.2.2
   N6-(1,2-Dicarboxyethyl)-AMP <-> AMP + Fumarate  (cytosol)
   Genes: purB [UTI89_C1260]

21. Fumarate dependent DHORD (DHORDfum), EC 1.3.98.1
   (S)-Dihydroorotate + Fumarate -> Orotate + Succinate  (cytosol)

22. Phosphoribosylaminoimidazolesuccinocarboxamide synthase (PRASCSi_copy2), EC 6.3.2.6
   5-amino-1-(5-phospho-D-ribosyl)imidazole-4-carboxylate + L-Aspartate + ATP <-> (S)-2-[5-Amino-1-(5-phospho-D-ribosyl)imidazole-4-carboxamido]succinate + ADP + H+ + Phosphate  (cytosol)
   Genes: purC [UTI89_C2803]

23. Adenylosuccinate synthase (ADSS), EC 6.3.4.4
   L-Aspartate + GTP + IMP -> N6-(1,2-Dicarboxyethyl)-AMP + GDP + 2 H+ + Phosphate  (cytosol)
   Genes: purA [UTI89_C4777]

24. GMP reductase (GMPR), EC 1.7.1.7
   GMP + 2 H+ + NADPH -> IMP + NADP+ + Ammonium  (cytosol)
   Genes: guaC [UTI89_C0112]

25. IMP dehydrogenase (IMPD), EC 1.1.1.205
   H2O + IMP + NAD+ -> H+ + NADH + Xanthosine 5'-phosphate  (cytosol)
   Genes: guaB [UTI89_C2826]

26. GMP synthase (GMPS2), EC 6.3.5.2
   ATP + L-Glutamine + H2O + Xanthosine 5'-phosphate -> AMP + L-Glutamate + GMP + 2 H+ + Diphosphate  (cytosol)
   Genes: guaA [UTI89_C2825]

Genes: purB, purA, purH, purK, purE, pyrI, pyrB, pyrD, pyrC, pyrG, purN, purT, guaC, guaA, guaB, purF, pyrF, pyrE, purD, purM, purC, purL